Organism: Homo sapiens

Steps (the source gives no order; links and order are inferred where one step's product is used by another):

(1)
Inputs: LPA R/G12-alpha + LPA [extracellular region]
Outputs: LPA/LPA R/G12-alpha
Where:
  LPA R/G12-alpha = complex of G12 (GNA12), LPA R
  LPA R = any of EDG2 (LPAR1), EDG4 (LPAR2), EDG7 (LPAR3)
  LPA/LPA R/G12-alpha = complex of G12 (GNA12), LPA R, LPA
Leads to: step 2

(2)
Inputs: AKAP13
Outputs: AKAP13 {active}
Catalyst: LPA/LPA R/G12-alpha
Leads to: step 4

(3)
Inputs: PKAc/RII-alpha/TII-beta
Outputs: PKAc/RII-alpha/TII-beta {active}
Catalyst: cyclic amp
Where:
  PKAc/RII-alpha/TII-beta = complex of PKA regulatory type II alpha (PRKAR2A), PKA regulatory type II beta (PRKAR2B), PKA catalytic gamma (PRKACG), PKA non-catalytic gamma (PRKAG1), PKA catalytic beta (PRKACB)
  PKAc/RII-alpha/TII-beta {active} = complex of PKA regulatory type II alpha (PRKAR2A), PKA regulatory type II beta (PRKAR2B), PKA catalytic gamma (PRKACG), PKA non-catalytic gamma (PRKAG1), PKA catalytic beta (PRKACB)
Leads to: step 4

(4) Complex assembly
Inputs: PKAc/RII-alpha/TII-beta {active} + AKAP13 {active}
Outputs: PKAc/RII-alpha/RII-beta/AKAP13 {active}
Where:
  PKAc/RII-alpha/RII-beta/AKAP13 {active} = complex of PKA catalytic gamma (PRKACG), PKA regulatory type II beta (PRKAR2B), AKAP13, PKA catalytic beta (PRKACB), PKA regulatory type II alpha (PRKAR2A), PKA non-catalytic gamma (PRKAG1)
Leads to: step 5

(5)
Inputs: ARHA (RHOA) + gtp
Outputs: ARHA (RHOA) {active} + guanosine diphosphate
Catalyst: PKAc/RII-alpha/RII-beta/AKAP13 {active}
Leads to: actin filament polymerization

Genes (11): AKAP13, GNA12, LPAR1, LPAR2, LPAR3, PRKACB, PRKACG, PRKAG1, PRKAR2A, PRKAR2B, RHOA

Name of the pathway: rho-selective guanine exchange factor akap13 mediates stress fiber formation
BioCarta (as imported by the Pathway Interaction Database) akap13pathway

Outcomes:
- actin filament polymerization: positive regulators: ARHA (RHOA) {active}